EC 2.6.1.68: ornithine(lysine) transaminase (BRENDA)
Class: Transferases > Transferring nitrogenous groups > Transaminases
deleted, now classified as EC 2.6.1.13, ornithine aminotransferase and EC 2.6.1.36, L-lysine 6-transaminase
Synonyms: aminotransferase, ornithine(lysine), lysine/ornithine:2-oxoglutarate aminotransferase